Pathway: L-tryptophan biosynthesis
Organism: Staphylococcus aureus (strain MRSA252)

Class: Amino-acid biosynthesis

Sub-pathway: L-tryptophan from chorismate
Step 3 of 5: N-(5'-phosphoribosyl)anthranilate isomerase, gene trpF (SAR1384), UniProt Q6GH34, EC 5.3.1.24
  N-(5-phospho-beta-D-ribosyl)anthranilate = 1-(2-carboxyphenylamino)-1-deoxy-D-ribulose 5-phosphate [RHEA:21540]
  Evidence for the pathway: by sequence model
Step 4 of 5: Indole-3-glycerol phosphate synthase, gene trpC (SAR1383), UniProt Q6GH35, EC 4.1.1.48
  1-(2-carboxyphenylamino)-1-deoxy-D-ribulose 5-phosphate + H(+) = (1S,2R)-1-C-(indol-3-yl)glycerol 3-phosphate + CO2 + H2O [RHEA:23476]
  Evidence for the pathway: by sequence model
Step 5 of 5: Tryptophan synthase alpha chain, gene trpA (SAR1386), UniProt Q6GH32, EC 4.2.1.20
  (1S,2R)-1-C-(indol-3-yl)glycerol 3-phosphate + L-serine = D-glyceraldehyde 3-phosphate + L-tryptophan + H2O [RHEA:10532]
  Function: The alpha subunit is responsible for the aldol cleavage of indoleglycerol phosphate to indole and glyceraldehyde 3-phosphate.
  Evidence for the pathway: by sequence model
Step 5 of 5: Tryptophan synthase beta chain, gene trpB (SAR1385), UniProt Q6GH33, EC 4.2.1.20
  (1S,2R)-1-C-(indol-3-yl)glycerol 3-phosphate + L-serine = D-glyceraldehyde 3-phosphate + L-tryptophan + H2O [RHEA:10532]
  Cofactors: pyridoxal 5'-phosphate
  Function: The beta subunit is responsible for the synthesis of L-tryptophan from indole and L-serine.
  Evidence for the pathway: by sequence model
